Drug: Dactolisib tosylate (USAN)
KEGG drug D10616

[Properties]
  Formula: C30H23N5O. C7H8O3S
  Exact mass: 641.2097
  Mol weight: 641.74

[Efficacy]
  Antineoplastic, Phosphatidylinositol 3-kinase inhibitor

[Targets]
  PIK3C
  MTOR

[Pathways of the targets]
  PI3K-Akt signaling pathway (hsa04151)
  Pathways in cancer (hsa05200)

[Class]
  Antineoplastic
  DG03139  PI3K inhibitor

[Classification]
  Drug groups > Antineoplastic > DG03139  PI3K inhibitor > DG01826  Dactolisib
  Target-based classification of drugs > Protein kinases > Serine/threonine kinases > Other > MTOR
  Target-based classification of drugs > Enzymes > Transferases (EC2) > Phosphotransferase > PIK3C

[Comment]
  Chemical structure group: DG01826

[Cross-references]
  CAS: 1028385-32-1
  PubChem: 254741577
